ABO (Homo sapiens): relations recorded in Recon X
The pairs below are inferred automatically from reactions and complexes. Any citations are for those, not for the pair itself.

ABO catalyses a step that follows the step catalysed by SLC35A2 [PMID 2121736, 8889805, 9010752, 9399569, 9562625, 11421346 and 2 more].
ABO catalyses a step that precedes the step catalysed by B3GNT3 [PMID 2121736, 10072769, 11421346, 12198488]; ENTPD4 [PMID 2121736, 9556635, 10393803, 10858452, 11421346, 12198488]; FUT3 [PMID 1977660, 2121736, 11421346, 12198488, 12424536, 12493760].
ABO controls consumption of UDP-D-galactose(2-) [PMID 2121736, 11421346, 12198488]; UDP-N-acetyl-D-galactosamine(2-) [PMID 2121736, 2333095, 8631849, 10092863, 11421346, 12198488 and 2 more]; alpha-Fuc-(1->2)-[alpha-Fuc-(1->2)-beta-Gal-(1->3)-alpha-GalNAc-(1->3)]-beta-Gal-(1->4)-beta-GlcNAc-(1->3)-beta-Gal-(1->4)-beta-Glc-(1<->1')-Cer [PMID 2121736, 11421346, 12198488]; alpha-L-Fuc-(1->2)-beta-D-Gal-(1->4)-beta-D-GlcNAc-(1->3)-[alpha-L-Fuc-(1->2)-beta-D-Gal-(1->4)-beta-D-GlcNAc-(1->6)]-beta-D-Gal-(1->4)-beta-D-GlcNAc-(1->3)-beta-D-Gal-(1->4)-beta-D-Glc-(1<->1')-Cer [PMID 2121736, 11421346, 12198488]; alpha-L-Fuc-(1->2)-beta-D-Gal-(1->4)-beta-D-GlcNAc-(1->3)-beta-D-Gal-(1->4)-beta-D-Glc-(1->1')-Cer [PMID 2121736, 11421346, 12198488]; alpha-L-Fuc-(1->2)-beta-D-Gal-(1->4)-beta-D-GlcNAc-(1->3)-beta-D-Gal-(1->4)-beta-D-GlcNAc-(1->3)-beta-D-Gal-(1->4)-beta-D-Glc-(1->1')-Cer [PMID 2121736, 11421346, 12198488].
ABO controls production of UDP(3-) [PMID 2121736, 2333095, 8631849, 10092863, 11421346, 12198488 and 2 more]; alpha-D-Gal-(1->3)-[alpha-L-Fuc-(1->2)]-beta-D-Gal-(1->4)-beta-D-GlcNAc-(1->3)-beta-D-Gal-(1->4)-beta-D-GlcNAc-(1->3)-beta-D-Gal-(1->4)-beta-D-Glc-(1<->1')-Cer [PMID 2121736, 11421346, 12198488]; alpha-D-GalNAc-(1->3)-[alpha-L-Fuc-(1->2)]-beta-D-Gal-(1->3)-beta-D-GlcNAc-(1->3)-beta-D-Gal-(1->4)-beta-D-Glc-(1->1')-Cer [PMID 2121736, 11421346, 12198488]; alpha-D-GalNAc-(1->3)-[alpha-L-Fuc-(1->2)]-beta-D-Gal-(1->4)-beta-D-GlcNAc-(1->3)-beta-D-Gal-(1->4)-beta-D-GlcNAc-(1->3)-beta-D-Gal-(1->4)-beta-D-Glc-(1->1')-Cer [PMID 2121736, 11421346, 12198488]; alpha-D-Galp-(1->3)-[alpha-L-Fucp-(1->2)]-beta-D-Galp-(1->3)-beta-D-GlcpNAc-(1->3)-beta-D-Galp-(1->4)-beta-D-Glcp-(1->1')-Cer [PMID 2121736, 11421346, 12198488]; alpha-GalNAc-(1->3)-[alpha-Fuc-(1->2)]-beta-Gal-(1->3)-alpha-GalNAc-(1->3)-[alpha-Fuc-(1->2)]-beta-Gal-(1->4)-beta-GlcNAc-(1->3)-beta-Gal-(1->4)-beta-Glc-(1->1')-Cer [PMID 2121736, 11421346, 12198488].